Pathway figure: Hypothetical mechanism of BNIP3 phosphorylation-mediated mitophagy under hypoxia
Paper: BNIP3 phosphorylation by JNK1/2 promotes mitophagy via enhancing its stability under hypoxia. Yun-Ling He, et al. Cell Death Dis. 2022 Nov;13(11):966. PMC9672126, F7
Text mining of the figure suggests these Homo sapiens genes: MAP1LC3A, MAPK8, SETD2, BNIP3, PSMA1, PSMA2, PSMA3, PSMA4, PSMA5, PSMA6, PSMA7, PSMA8, PSMB1, PSMB10, PSMB2, PSMB3, PSMB4, PSMB5, PSMB6, PSMB7, PSMB8, PSMB9, PSMC1, PSMC2, PSMC3, PSMC4, PSMC5, PSMC6, PSMD1, PSMD10, PSMD11, PSMD12, PSMD13, PSMD14, PSMD2, PSMD3, PSMD4, PSMD5, PSMD6, PSMD7, PSMD8, PSMD9, PSME1, PSME2, PSME3, PSMF1, SEM1, USP5, PPA1, NPY4R, NPY4R2, PTPA

Caption: In response to moderate hypoxia (10% O2 or early stages of 0.3% O2), a generous amount of BNIP3 is phosphorylated at S60/T66 by JNK1/2, which blocks the conjugation of ubiquitin (Ub) to BNIP3, inducing mitophagy activation. In severe hypoxia (late stages of 0.3% O2), JNK1/2 is inactivated and BNIP3 is dephosphorylated by PP1 or PP2A, which leads to the recruitment of ubiquitin to BNIP3 and its degradation via the ubiquitin-proteasome pathway, suppressing the induction of mitophagy.
